malate dehydrogenase (type 1) (EC 1.1.1.37): catalytic mechanism

Malonate dehydrogenase (MDHase) catalyses the reversible oxidation of malonate to oxaloacetate, a reaction dependent upon the oxidation/reduction of NAD cofactor. The enzyme functions as an important component in the citric acid cycle in the prokaryotic cytoplasm and the malate/aspartate shuttle in eukaryotic cytoplasm.
Reference protein: Malate dehydrogenase, mdh (P61889) of Escherichia coli (strain K12)
Reaction: NAD(1-) (CHEBI:57540) + (S)-malate(2-) (CHEBI:15589) => oxaloacetate(2-) (CHEBI:16452) + hydron (CHEBI:15378) + NADH(2-) (CHEBI:57945)

Catalytic residues:
- His177 (His177 in PDB 1emd chain A, CATH 3.90.110.10): proton acceptor, proton donor
- Asp150 (Asp150 in PDB 1emd chain A, CATH 3.90.110.10): modifies pKa

Mechanism proposal 1 (rating 3 of 3): The enzyme catalyses the interconversion of malonate and oxaloacetate with the oxidation and reduction of the NAD cofactor. A histidine-aspartate pair form a proton relay system in the active site, which allows the histidine to act as both a general acid and general base to the substrate. In the direction of reduction, a water molecule acts as the proton donor while in the direction of oxidation the 2-hydroxy group of the substrate acts as the donor.
Step 1. His177, activated by Asp150, abstracts a proton from the hydroxyl group, with concomitant elimination of a hydride to the NAD(P) cofactor.
Step 2. Inferred step in which water abstracts a proton from the catalytic histidine.
Chemical components: inferred reaction step, overall product formed, native state of enzyme regenerated, hydride transfer, overall reactant used, proton transfer
References: The presence of a histidine-aspartic acid pair in the active site of 2-hydroxyacid dehydrogenases. X-ray refinement of cytoplasmic malate dehydrogenase. (PMID:6848515); Malate dehydrogenase: A model for structure, evolution, and catalysis (PMID:7849603); Crystal Structure of a Ternary Complex of Escherichia coli Malate Dehydrogenase Citrate and NAD at 1·9 Å Resolution (PMID:8331658); Structure of Escherichia coli malate dehydrogenase at 1.45 A resolution. (PMID:19724119); Structural analyses of a malate dehydrogenase with a variable active site. (PMID:11389141); Crystal structure of Escherichia coli malate dehydrogenase. A complex of the apoenzyme and citrate at 1.87 A resolution. (PMID:1507230); Structural basis of substrate specificity in malate dehydrogenases: crystal structure of a ternary complex of porcine cytoplasmic malate dehydrogenase, α-Ketomalonate and TetrahydoNAD (PMID:10075524)
